L-isoleucine biosynthesis in Caulobacter vibrioides (strain NA1000 / CB15N) (Caulobacter crescentus)

Class: Amino-acid biosynthesis

Sub-pathway: L-isoleucine from 2-oxobutanoate
Step 2 of 4: Ketol-acid reductoisomerase (NADP(+)), gene ilvC (CCNA_02204), UniProt B8GXW2, EC 1.1.1.86
  (2R)-2,3-dihydroxy-3-methylbutanoate + NADP(+) = (2S)-2-acetolactate + NADPH + H(+) [RHEA:22068]
  (2R,3R)-2,3-dihydroxy-3-methylpentanoate + NADP(+) = (S)-2-ethyl-2-hydroxy-3-oxobutanoate + NADPH + H(+) [RHEA:13493]
  Cofactors: Mg(2+)
  Evidence for the pathway: by sequence model
Step 3 of 4: Dihydroxy-acid dehydratase, gene ilvD (CCNA_03139), UniProt B8H367, EC 4.2.1.9
  (2R)-2,3-dihydroxy-3-methylbutanoate => 3-methyl-2-oxobutanoate + H2O [RHEA:24809]
  (2R,3R)-2,3-dihydroxy-3-methylpentanoate => (S)-3-methyl-2-oxopentanoate + H2O [RHEA:27694]
  Cofactors: [2Fe-2S] cluster, Mg(2+)
  Function: Functions in the biosynthesis of branched-chain amino acids. Catalyzes the dehydration of (2R,3R)-2,3-dihydroxy-3-methylpentanoate (2,3-dihydroxy-3-methylvalerate) into 2-oxo-3-methylpentanoate (2-oxo-3-methylvalerate) and of (2R)-2,3-dihydroxy-3-methylbutanoate (2,3-dihydroxyisovalerate) into 2-oxo-3-methylbutanoate (2-oxoisovalerate), the penultimate precursor to L-isoleucine and L-valine, respectively.
  Evidence for the pathway: by sequence model
